Ligand: ADB-BUTINACA
Type: synthetic organic

Targets:
1. CB1 receptor [CNR1] (agonist; pEC50 8.1; human; PMID 35308023)
2. CB1 receptor [CNR1] (agonist; pEC50 7.7; human; PMID 40382747)